SOCS5
Type: protein
Organism: Homo sapiens
Identifier: O75159
Protein name: Suppressor of cytokine signaling 5

Targets:
SOCS5 up-regulates the activity of VCB-Cul2 (complex) by binding. PMID 15590694
SOCS5 down-regulates the quantity of EGFR by binding. PMID 15590694